Ortholog: plastin-3
KEGG ortholog K17336
Symbol: PLS3

[Diseases]
Congenital diaphragmatic hernia (H01241)
Osteoporosis (H01593)

[Functional classification]
KEGG Orthology (KO) > Brite Hierarchies > Protein families: genetic information processing > DNA repair and recombination proteins
KEGG Orthology (KO) > Brite Hierarchies > Protein families: signaling and cellular processes > Cytoskeleton proteins
KEGG Orthology (KO) > Brite Hierarchies > Protein families: signaling and cellular processes > Exosome
DNA repair and recombination proteins > Eukaryotic type > Check point factors > Other check point factors
Cytoskeleton proteins > Eukaryotic cytoskeleton proteins > Actin filaments / Microfilaments > Actin-binding proteins > Others
Exosome > Exosomal proteins > Exosomal proteins of other body fluids (saliva and urine)

[Genes in model organisms]
Homo sapiens (human): PLS3
Mus musculus (house mouse): Pls3
Drosophila melanogaster (fruit fly): Fim
Rattus norvegicus (rat): Pls3
Danio rerio (zebrafish): pls3

[References]
van Dijk FS et al. PLS3 mutations in X-linked osteoporosis with fractures. N Engl J Med 369:1529-36 (2013) doi:10.1056/NEJMoa1308223
